CNTF signaling pathway involving soluble CNTFR and the IL6ST-LIFR complex (human)
Organism: Homo sapiens
Type: Gene Ontology causal activity model
Gene products: CNTF, CNTFR, GDPD2, IL6ST, LIFR, STAT3

Activities in causal order:
1. C-type glycerophospholipase activity, enabled by GDPD2 [PMID 31932351]
   input: CNTFR [PMID 31932351]
   occurs in: plasma membrane [GO_REF:0000024]
   part of: protein maturation (part of negative regulation of oligodendrocyte progenitor proliferation) [PMID 31932351]
   directly positively regulates (+) step 2 (CNTFR protein carrier activity) [PMID 31932351]

2. protein carrier activity, enabled by CNTFR [PMID 31932351, PMID 7681218]
   input: CNTF [PMID 31932351, PMID 7681218]
   occurs in: extracellular region [PMID 31932351]
   part of: ciliary neurotrophic factor-mediated signaling pathway (part of negative regulation of oligodendrocyte progenitor proliferation) [PMID 7681218]
   directly positively regulates (+) step 3 (CNTF cytokine activity) [PMID 7681218]; step 4 (protein-containing complex cytokine activity) [PMID 31932351, PMID 7681218]

3. cytokine activity, enabled by CNTF [PMID 11285233]
   input: CNTFR [PMID 36930708]
   occurs in: extracellular region [PMID 11285233]
   part of: ciliary neurotrophic factor-mediated signaling pathway (part of negative regulation of oligodendrocyte progenitor proliferation) [PMID 11294841]
   directly positively regulates (+) step 4 (protein-containing complex cytokine activity) [PMID 31932351, PMID 7681218]

4. cytokine activity, enabled by protein-containing complex (made of CNTF, CNTFR) [PMID 7681218]
   input: LIFR [PMID 36930708]; IL6ST [PMID 36930708]
   occurs in: extracellular region [PMID 7681218]
   part of: ciliary neurotrophic factor-mediated signaling pathway (part of negative regulation of oligodendrocyte progenitor proliferation) [PMID 7681218]
   directly positively regulates (+) step 6 (IL6ST cytokine receptor activity) [PMID 7681218]; step 5 (LIFR cytokine receptor activity) [PMID 7681218]

5. cytokine receptor activity, enabled by LIFR [PMID 11285233]
   occurs in: plasma membrane [PMID 1915266]
   part of: ciliary neurotrophic factor-mediated signaling pathway [PMID 11285233]
   indirectly positively regulates (+) step 7 (STAT3 DNA-binding transcription factor activity, RNA polymerase II-specific) [PMID 11285233]

6. cytokine receptor activity, enabled by IL6ST [PMID 11285233]
   occurs in: plasma membrane [PMID 19915009]
   part of: ciliary neurotrophic factor-mediated signaling pathway [PMID 11285233]
   indirectly positively regulates (+) step 7 (STAT3 DNA-binding transcription factor activity, RNA polymerase II-specific) [PMID 11285233]

7. DNA-binding transcription factor activity, RNA polymerase II-specific, enabled by STAT3 [PMID 32929201]
   occurs in: nucleus [PMID 16285960]
   part of: ciliary neurotrophic factor-mediated signaling pathway [PMID 11294841]